1-((4-fluorobenzoylamino)ethyl)-4-(7-methoxy-1-naphthyl)piperazine hydrochloride
organism not stated, Comparative Toxicogenomics Database, MeSH C092824

Interactions in context:
- 1-((4-fluorobenzoylamino)ethyl)-4-(7-methoxy-1-naphthyl)piperazine hydrochloride binds to and results in increased activity of HTR1A protein (PMID 8539317)
